SUCLG2
Organism: Homo sapiens

Complexes listed under this subunit:
1. Succinyl-CoA  GTP variant: SUCLG1, SUCLG2 [CORUM, Compleat, ComplexPortal, KEGG-MEDICUS, PDB, SIGNOR; PMID 15234968, 14755292, 32627745; PDB:6wcv, PDB:8z03, PDB:7mst, PDB:8z02, PDB:7msr, PDB:7mss]